Organism: Yersinia enterocolitica serotype O:8 / biotype 1B (strain NCTC 13174 / 8081)

Member: tRNA-cytidine(32) 2-sulfurtransferase, gene ttcA (YE2106), UniProt A1JND8, EC 2.8.1.-
  cytidine(32) in tRNA + S-sulfanyl-L-cysteinyl-[cysteine desulfurase] + AH2 + ATP => 2-thiocytidine(32) in tRNA + L-cysteinyl-[cysteine desulfurase] + A + AMP + diphosphate + H(+) [RHEA:57048]
  Cofactors: Mg(2+), [4Fe-4S] cluster
  Location: Cytoplasm
  Evidence for the pathway: by sequence model
Member: Sulfur carrier protein TusA, gene tusA (YE0217), UniProt A1JIB4
  Location: Cytoplasm
  Function: Sulfur carrier protein involved in sulfur trafficking in the cell. Part of a sulfur-relay system required for 2-thiolation during synthesis of 2-thiouridine of the modified wobble base 5-methylaminomethyl-2-thiouridine (mnm(5)s(2)U) in tRNA. Interacts with IscS and stimulates its cysteine desulfurase activity. Accepts an activated sulfur from IscS, which is then transferred to TusD, and thus determines the direction of sulfur flow from IscS to 2-thiouridine formation. Also appears to be involved in sulfur transfer for the biosynthesis of molybdopterin.
  Evidence for the pathway: by sequence model

Pathway: tRNA modification in Yersinia enterocolitica serotype O:8 / biotype 1B (strain NCTC 13174 / 8081).
